Organism: Bacillus subtilis 168
Source: DBTBS 4.1

Genes
Genes Synonyms Direction Genome position Function COG ID
yitC
+ 1172650..1173336 COG2045HR
yitD
+ 1173333..1174091 COG1809S

Operon evidence: Genome analysis; downstream genes are on the opposite strand
Reference:

Promoters

Binding factor Regulation Location Absolute position Binding seq.(cis-element) Experimental evidence
SigE Promoter -40:+13 1172580..1172632 TGCGGAACCATTAAGAGCCCGGCTGAATATGCTTTTTAGCAAAATGGTTTTAT Eichenberger P, et al. (2004): Race-PCR
SigK Promoter -40:+13 1172580..1172632 TGCGGAACCATTAAGAGCCCGGCTGAATATGCTTTTTAGCAAAATGGTTTTAT Eichenberger P, et al. (2004): Race-PCR

Terminator

Terminator sequence Absolute position Position from stop codon Free energy [kcal/mol] Downstream of
TGTAAAATAGCGGCTGCGGGGCTCTCGTCGTGAAGAGAGCCTCTGCCTATTATTTTTTATGGCG
           >>>>>>>>>>>>>>>        <<<<<<<<<<<<<
1174098..1174133
7..42
-25.7
yitD

Regulated operon: yitCD
